Reaction: diphosphate (MNXM11) + all-trans-heptaprenyl diphosphate (MNXM731634) = all-trans-hexaprenyl diphosphate (MNXM726465) + isopentenyl diphosphate (MNXM83)
Mass and charge balanced.
Compounds:
- diphosphate (MNXM11; chebi:33019), HO7P2, charge -3, SMILES [H]OP(=O)([O-])OP(=O)([O-])[O-]
- all-trans-heptaprenyl diphosphate (MNXM731634; chebi:58206), C35H57O7P2, charge -3, SMILES CC(C)=CCC/C(C)=C/CC/C(C)=C/CC/C(C)=C/CC/C(C)=C/CC/C(C)=C/CC/C(C)=C/COP(=O)([O-])OP(=O)([O-])[O-]
- all-trans-hexaprenyl diphosphate (MNXM726465; chebi:58179), C30H49O7P2, charge -3, SMILES CC(C)=CCC/C(C)=C/CC/C(C)=C/CC/C(C)=C/CC/C(C)=C/CC/C(C)=C/COP(=O)([O-])OP(=O)([O-])[O-]
- isopentenyl diphosphate (MNXM83; chebi:128769), C5H9O7P2, charge -3, SMILES C=C(C)CCOP(=O)([O-])OP(=O)([O-])[O-]

The same reaction in each source database:
- BiGG: Diphosphate + All-trans-Heptaprenyl diphosphate = Isopentenyl diphosphate + All trans Hexaprenyl diphosphate C30H49O7P2
- KEGG: all-trans-Hexaprenyl diphosphate + Isopentenyl diphosphate <=> all-trans-Heptaprenyl diphosphate + Diphosphate
- ModelSEED: Isopentenyldiphosphate + all-trans-Hexaprenyl diphosphate = PPi + H+ + all-trans-Heptaprenyl diphosphate

Names: Trans-hexaprenyltranstransferase; R05612; all-trans-heptaprenyl-diphosphate synthase; trans-hexaprenyltranstransferase; OPPSYN-RXN.d.chlamyexp.ALL-TRANS-HEPTAPRENYL-DIPHOSPHATE_ALL-TRANS-HEXAPRENYL-DIPHOSPHATE; rxn1576_r; heptaprenyl diphosphate synthase
EC numbers: 2.5.1.-; 2.5.1.30 (heptaprenyl diphosphate synthase)
Source identifiers: BiGG HEXTT, KEGG R05612, ModelSEED rxn03891, ModelSEED rxn32813, ModelSEED rxn32816
MetaNetX MNXR145196
